# EBP, emopamil binding protein (sterol isomerase) (Homo sapiens)

Lipid-related gene in the LIPID MAPS Proteome Database (LMP000533). Gene ID 10682. UniProt Q15125.

Synonyms: CDPX2; CHO2; CPX; CPXD
Alternate names: 3-beta-hydroxysteroid-Delta(8),Delta(7)-isomerase; sterol 8-isomerase; D8-D7 sterol isomerase; cholestenol Delta-isomerase; delta(8)-Delta(7) sterol isomerase; emopamil-binding protein (sterol isomerase); 3-beta-hydroxysteroid-delta-8,delta-7-isomerase; Chondrodysplasia punctata-2, X-linked dominant (Happle syndrome)
Map Location: Xp11.23-p11.22
EC Number: 5.3.3.5
Summary: The protein encoded by this gene is an integral membrane protein of the endoplasmic reticulum. It is a high affinity binding protein for the antiischemic phenylalkylamine Ca2+ antagonist [3H]emopamil and the photoaffinity label [3H]azidopamil. It is similar to sigma receptors and may be a member of a superfamily of high affinity drug-binding proteins in the endoplasmic reticulum of different tissues. This protein shares structural features with bacterial and eukaryontic drug transporting proteins. It has four putative transmembrane segments and contains two conserved glutamate residues which may be involved in the transport of cationic amphiphilics. Another prominent feature of this protein is its high content of aromatic amino acid residues (>23%) in its transmembrane segments. These aromatic amino acid residues have been suggested to be involved in the drug transport by the P-glycoprotein. Mutations in this gene cause Chondrodysplasia punctata 2 (CDPX2; also known as Conradi-Hunermann syndrome). [provided by RefSeq, Jul 2008]
Catalytic Activity: 5-alpha-cholest-7-en-3-beta-ol = 5-alpha- cholest-8-en-3-beta-ol.
Disease: Chondrodysplasia punctata 2, X-linked dominant (CDPX2) [MIM
Function: Catalyzes the conversion of Delta(8)-sterols to their corresponding Delta(7)-isomers.
Pathway: Steroid biosynthesis; cholesterol biosynthesis.
Similarity: Belongs to the EBP family.
Subcellular Location: Endoplasmic reticulum membrane; Multi-pass membrane protein.
KEGG pathways: Steroid biosynthesis
BioCyc pathways: superpathway of cholesterol biosynthesis
Reactome pathways: Cholesterol biosynthesis
GO function: C-8 sterol isomerase activity (IEA); cholestenol delta-isomerase activity (IEA); drug transmembrane transporter activity (TAS); steroid delta-isomerase activity (TAS); transmembrane signaling receptor activity (TAS)
GO process: cholesterol biosynthetic process (TAS); cholesterol metabolic process (TAS); drug transmembrane transport (TAS); hemopoiesis (IEA); signal transduction (TAS); skeletal system development (TAS); small molecule metabolic process (TAS)
GO component: endoplasmic reticulum (IDA); endoplasmic reticulum membrane (TAS); integral component of plasma membrane (TAS)
Domains: Emopamil-binding protein